Pathway figure: AHR-dependent signaling pathways
Paper: Role of the Aryl Hydrocarbon Receptor in Environmentally Induced Skin Aging and Skin Carcinogenesis. Christian Vogeley, et al. Int J Mol Sci. 2019 Dec;20(23):6005. PMC6928879, F1
Text mining of the figure suggests these Homo sapiens genes: AHR, EGFR, ARNT

Caption: AHR-dependent signaling pathways. In its inactive state, AHR is part of a multiprotein complex consisting of different chaperone molecules and, possibly, tyrosine kinase c-Src. Upon ligand binding, the complex dissociates and AHR translocates into the nucleus, where it dimerizes with ARNT to form a transcriptionally active complex and induces the expression of target genes, for instance encoding CYP1 isoforms. In addition to this canonical signaling pathway, the ligand-driven dissociation of the cytosolic AHR multiportion complex stimulates c-Src activity, which is followed by activation of EGFR and downstream MAPK signaling, resulting in the transcriptional induction of another set of genes, such as cyclooxygenase-2 (COX-2).
